Reaction: S 3 hydroxy 9Z hexadecenyl CoA (MNXM1091799) + NAD(+) (MNXM8) = 3 oxo 9Z hexadecenyl CoA (MNXM1091888) + NADH (MNXM10)
Not balanced or not checked.

The same reaction in each source database:
- BiGG: H+ + Nicotinamide adenine dinucleotide - reduced + 3 oxo  9Z  hexadecenyl CoA = Nicotinamide adenine dinucleotide + S  3 hydroxy  9Z  hexadecenyl CoA

Names: 3 hydroxyacyl CoA dehydrogenase 3 oxo 9Z hexadecenyl CoA

Source identifiers: BiGG HACD21i
MetaNetX MNXR158015
